Potential mechanism of frankincense and myrrh against MM
Frankincense and myrrh and their bioactive compounds ameliorate the multiple myeloma through regulation of metabolome profiling and JAK/STAT signaling pathway based on U266 cells. Rumeng Gao, et al. BMC Complement Med Ther. 2020;20:96. PMC7092432, F8

The potential mechanism of frankincense and myrrh against MM
